# Glutaminyl-tRNA synthetase (glnS, PA1794); also called Glutamine--tRNA ligase, GlnRS

Organism: Pseudomonas aeruginosa PAO1
Location: Cytoplasm
General function: Involved in nucleotide binding
Specific function: ATP + L-glutamine + tRNA(Gln) = AMP + diphosphate + L-glutaminyl-tRNA(Gln)

## Reactions
Adenosine triphosphate + L-Glutamine + tRNA(Gln) <=> Adenosine monophosphate + Pyrophosphate + Glutaminyl-tRNA
L-Glutamine + Adenosine triphosphate + Hydrogen ion + tRNA(Gln) => Adenosine diphosphate + Pyrophosphate + L-Glutaminyl-tRNA(Gln) + ADP
a tRNAgln + L-glutamine + ATP + H+ => an L-glutaminyl-[tRNAgln] + AMP + diphosphate

## Metabolites
Adenosine monophosphate; Adenosine triphosphate; ADP; Hydrogen ion; L-Glutamine; Pyrophosphate

## Gene Ontology
Component: cell part; cytoplasm; intracellular part
Function: adenyl nucleotide binding; adenyl ribonucleotide binding; aminoacyl-tRNA ligase activity; ATP binding; binding; catalytic activity; glutamine-tRNA ligase activity; ligase activity; ligase activity, forming aminoacyl-tRNA and related compounds; ligase activity, forming carbon-oxygen bonds; nucleoside binding; nucleotide binding; purine nucleoside binding
Process: biosynthetic process; cellular macromolecule biosynthetic process; cellular macromolecule metabolic process; glutaminyl-tRNA aminoacylation; macromolecule biosynthetic process; macromolecule metabolic process; metabolic process; ncRNA metabolic process; RNA metabolic process; translation; tRNA aminoacylation; tRNA aminoacylation for protein translation; tRNA metabolic process